Coenzyme A biosynthesis in Streptococcus pyogenes serotype M3 (strain SSI-1)

Class: Cofactor biosynthesis

Sub-pathway: CoA from (R)-pantothenate
Step 1 of 5: Pantothenate kinase, gene coaA (SPs1071), UniProt P0DA41, EC 2.7.1.33
  (R)-pantothenate + ATP = (R)-4'-phosphopantothenate + ADP + H(+) [RHEA:16373]
  Location: Cytoplasm
Step 4 of 5: Phosphopantetheine adenylyltransferase, gene coaD (SPs0674), UniProt P0DA43, EC 2.7.7.3
  (R)-4'-phosphopantetheine + ATP + H(+) = 3'-dephospho-CoA + diphosphate [RHEA:19801]
  Cofactors: Mg(2+)
  Location: Cytoplasm
  Evidence for the pathway: by sequence model
Step 5 of 5: Dephospho-CoA kinase, gene coaE (SPs1506), UniProt P0DA45, EC 2.7.1.24
  3'-dephospho-CoA + ATP = ADP + CoA + H(+) [RHEA:18245]
  Location: Cytoplasm
  Evidence for the pathway: by sequence model
